Pathway figure: Acute Endotoxin-Induced Thymic Atrophy Is Characterized By Intrathymic Inflammatory and Wound Healing Responses
Paper: Acute Endotoxin-Induced Thymic Atrophy Is Characterized By Intrathymic Inflammatory and Wound Healing Responses. Matthew J. Billard, et al. PLoS One. 2011;6(3):e17940. PMC3060875, F3
Text mining of the figure suggests these Homo sapiens genes: SP1, FOS, JUN, CCL7, CCL20

Caption: The IL-17 pathway ranked as the third most statistically significant pathway (p-value = 1.45×10−13) using Metacore pathway analysis. This pathway includes genes for both secreted pro-inflammatory cytokines and the intracellular response through IL-17R. Red genes represent significant increases in mRNA levels and blue genes represent significant decreases in mRNA levels in thymus tissue following LPS treatment. Mean fold changes are given. Green arrows indicate positive influence. Arrows may represent multiple steps. Plasma membrane is shown in gray. Nuclear membrane is shown as dotted line. A detailed version of the original Metacore pathway is in . A full legend of all GeneGo pathway map symbols is in or at http://www.genego.com/pdf/MC_legend.pdf.
